# PPAT homodimer

Organism: Homo sapiens
Source: CORUM
Cell line: Human placenta
Purification: cosedimentation through density gradient; molecular sieving; ion exchange chromatography
Reference: PMID 4726295

Human amidophosphoribosyltransferase (ATase) has two molecular forms: a homodimer and a homotetramer of subunits. Human ATase activated by 5-phosphoribosyl 1-pyrophosphate (PRPP) forms the homodimer, whereas human ATase inactivated by purine ribonucleotides forms the homotetramer.

Subunits (1):
- PPAT (phosphoribosyl pyrophosphate amidotransferase): Amidophosphoribosyltransferase; 2 copies

Synonyms: Amidophosphoribosyltransferase homodimer; Glutamine phosphoribosylpyrophosphate amidotransferase homodimer
Functions: glutamine metabolic process
